Pathway figure: Networks of signalling and transcription factors regulate the pheromone response
Paper: Comparative whole-genome analysis reveals artificial selection effects on Ustilago esculenta genome. Zihong Ye, et al. DNA Res. 2017 Dec;24(6):635-648. PMC5726479, F8
Text mining of the figure suggests these Homo sapiens genes: PRKACB, PRKACG, PRKAR1A, S100A6, PRKACA, PRF1, PRKAR2B, CLP1, PRKAR1B, PRKAR2A, UBE2K, DDX52

Caption: Networks of signalling and transcription factors regulate the pheromone response. Key components of cAMP-mediated Protein Kinase A (PKA) signalling are heterotrimeric G protein a subunit Gpa3, b subunit Bpp1, adenylate cyclase Uac1 and regulatory and catalytic PKA subunits Ubc1 and Adr1, respectively. Lipopeptide pheromone activates its cognate seven-transmembrane domain receptor (Pra). The activated receptor triggers a signalling pathway containing the scaffold protein Ubc2 and a pheromone responsive MAPK module (MAPKKK Kpp4, MAPKK Fuz7 and MAPK Kpp2). The MAPK regulates Prf1 via phosphorylation and at the transcriptional level. At least four different transcription factors, Rop1, Crk1, Hap2 and Prf1, recognize defined cis-active elements in the prf1 promoter (RRS1-3: Rop1-responsive sequence; CCAAT: CAT box; PREs: pheromone response elements; UAS: upstream activating sequence; bent arrow: transcriptional start site). In addition, MAPK activity is counteracted by phosphatase Rok1, which is activated at the transcriptional level by the MAPK module, resulting in negative feedback regulation. Prf1 leads to expression of the b-mating type locus gene bE and bW. After cell fusion, sexual and pathogenic development is orchestrated by the bE/bW-heterodimer, coordinating the key players of important developmental steps: Clp1 is required for in planta proliferation; Rbf1 is the central transcriptional regulator, controlling appressoria formation and penetration of the host plant via the transcription factor Biz1 and the MAPK Kpp6, as well as filamentous growth and the G2 cell cycle arrest by concerted action of Biz1 and Hdp1.
